Organism: Thermococcus kodakarensis (strain ATCC BAA-918 / JCM 12380 / KOD1) (Pyrococcus kodakaraensis (strain KOD1))

Member: 3-phosphoshikimate 1-carboxyvinyltransferase, gene aroA (TK0263), UniProt Q5JFT3, EC 2.5.1.19
  3-phosphoshikimate + phosphoenolpyruvate => 5-O-(1-carboxyvinyl)-3-phosphoshikimate + phosphate [RHEA:21256]
  Location: Cytoplasm
  Function: Catalyzes the transfer of the enolpyruvyl moiety of phosphoenolpyruvate (PEP) to the 5-hydroxyl of shikimate-3-phosphate (S3P) to produce enolpyruvyl shikimate-3-phosphate and inorganic phosphate.
  Evidence for the pathway: by sequence model

Sub-pathway: chorismate from D-erythrose 4-phosphate and phosphoenolpyruvate
Step 2 of 7: 3-dehydroquinate synthase, gene aroB (TK0267), UniProt Q5JFX1, EC 4.2.3.4
  7-phospho-2-dehydro-3-deoxy-D-arabino-heptonate = 3-dehydroquinate + phosphate [RHEA:21968]
  Cofactors: NAD(+), Co(2+), Zn(2+)
  Location: Cytoplasm
  Function: Catalyzes the conversion of 3-deoxy-D-arabino-heptulosonate 7-phosphate (DAHP) to dehydroquinate (DHQ).
  Evidence for the pathway: by sequence model
Step 3 of 7: 3-dehydroquinate dehydratase, gene aroD (TK0266), UniProt Q5JFV1, EC 4.2.1.10
  3-dehydroquinate = 3-dehydroshikimate + H2O [RHEA:21096]
  Evidence for the pathway: by sequence model
Step 4 of 7: Shikimate dehydrogenase (NADP(+)), gene aroE (TK0265), UniProt Q5JFT1, EC 1.1.1.25
  shikimate + NADP(+) = 3-dehydroshikimate + NADPH + H(+) [RHEA:17737]
  Function: Involved in the biosynthesis of the chorismate, which leads to the biosynthesis of aromatic amino acids. Catalyzes the reversible NADPH linked reduction of 3-dehydroshikimate (DHSA) to yield shikimate (SA).
  Evidence for the pathway: by sequence model
Step 5 of 7: Shikimate kinase, gene aroK (TK0264), UniProt Q5JFT2, EC 2.7.1.71
  shikimate + ATP = 3-phosphoshikimate + ADP + H(+) [RHEA:13121]
  Location: Cytoplasm
  Evidence for the pathway: by sequence model
Step 7 of 7: Chorismate synthase, gene aroC (TK0262), UniProt Q5JFT4, EC 4.2.3.5
  5-O-(1-carboxyvinyl)-3-phosphoshikimate = chorismate + phosphate [RHEA:21020]
  Cofactors: FMNH2
  Function: Catalyzes the anti-1,4-elimination of the C-3 phosphate and the C-6 proR hydrogen from 5-enolpyruvylshikimate-3-phosphate (EPSP) to yield chorismate, which is the branch point compound that serves as the starting substrate for the three terminal pathways of aromatic amino acid biosynthesis. This reaction introduces a second double bond into the aromatic ring system.
  Evidence for the pathway: by sequence model

Pathway: chorismate biosynthesis (metabolic intermediate biosynthesis) in Thermococcus kodakarensis (strain ATCC BAA-918 / JCM 12380 / KOD1) (Pyrococcus kodakaraensis (strain KOD1)).
